A compound

[Properties]
- Formula: C5H12NO
- Exact mass: 102.0919
- Mol weight: 102.16

[Reactions]
- Choline + Oxygen <=> this compound + Hydrogen peroxide (R01022, EC 1.1.3.17)
- Choline + Acceptor <=> this compound + Reduced acceptor (R01025, EC 1.1.99.1)
- this compound + NAD+ + H2O <=> Betaine + NADH + 2 H+ (R02565, EC 1.2.1.8)
- this compound + NADP+ + H2O <=> Betaine + NADPH + 2 H+ (R02566, EC 1.2.1.8)
- Choline + Oxygen + 2 Reduced ferredoxin + 2 H+ <=> this compound + 2 H2O + 2 Oxidized ferredoxin (R07409, EC 1.14.15.7)
- this compound + Oxygen + H2O <=> Betaine + Hydrogen peroxide (R08211, EC 1.1.3.17)
- Choline + NAD+ <=> this compound + NADH + H+ (R08557, EC 1.1.1.1)
- Choline + NADP+ <=> this compound + NADPH + H+ (R08558, EC 1.1.1.1)

[Pathways]
- Glycine, serine and threonine metabolism (map00260)
- One carbon pool by folate (map00670)
- Metabolic pathways (map01100)

[Modules]
- Betaine biosynthesis, choline => betaine (M00555)

Name of this compound: Betaine aldehyde
KEGG compound C00576

[Cross-references]
- CAS: 7418-61-3
- PubChem: 3855
- PDB-CCD: BTL[PDBj]
- NIKKAJI: J413.989E
